Pathway figure: The UPR signaling pathway
Paper: Stress Responses from the Endoplasmic Reticulum in Cancer. Hironori Kato, et al. Front Oncol. 2015;5:93. PMC4403295, F1
Automatic matches of the figure's words to Homo sapiens gene names (unchecked): XBP1, ATF6, ATF4, ELF2
Automatic matches of the figure's words to Mus musculus gene names (unchecked): am, Xbp1, Atf6, Atf4, Elf2

Caption: The UPR signaling pathway. Membrane and secretory proteins are synthesized by the rER and translocated into the ER lumen. Activated PERK phosphorylates eIF2α and causes general translational attenuation. The PERK-eIF2α pathway selectively induces expression of the transcription factor ATF4. Activated IRE1α undergoes dimerization and oligomerization, splices an intron from the XBP1 mRNA and produces the transcription factor XBP1s. IRE1α can also induce mRNA degradation. Activated ATF6 translocates to the Golgi and is sequentially cleaved by the Golgi-resident site-1 and site-2 proteases, thereby releasing cleaved ATF6.
